Curated chemical-gene interactions, Comparative Toxicogenomics Database
Organism: Homo sapiens

Effects on cell and tissue processes:
- the compound results in increased negative regulation of mitochondrial membrane potential, in HL-60 Cells (PMID 25452174)
- the compound results in increased positive regulation of apoptotic DNA fragmentation, in HL-60 Cells (PMID 25452174)
- the compound results in increased positive regulation of cell death, in HL-60 Cells (PMID 25452174)
- the compound results in increased positive regulation of cell death, in Breast, Cell Line, Tumor (PMID 25452174)
- the compound results in increased positive regulation of cell death, in Prostate, Cell Line, Tumor (PMID 25452174)
- the compound results in increased positive regulation of cell death, in Leukocytes, Mononuclear, Cells, Cultured (PMID 25452174)
- the compound results in decreased positive regulation of DNA biosynthetic process, in HL-60 Cells (PMID 25452174)
- the compound results in increased regulation of cell cycle, in HL-60 Cells (PMID 25452174)

Compound: casearin B (MeSH C582885)
